One subsystem of Published model iRS1563, a genome-scale metabolic model of Zea mays: 1 reaction and 1 gene.
The model file names no subsystems; reactions are grouped by the subsystem or pathway that their identifiers have in BiGG, VMH, KEGG or MetaCyc, so a group may be only a fragment of its pathway.

- H2O + NAD+ + 4-Hydroxybenzaldehyde <-> NADH + 2 H+ + 4-Hydroxybenzoate in the cytoplasm. 4-hydroxybenzaldehyde:NAD+ oxidoreductase, encoded by LOC103637620.

Subsystem: Toluene degradation